# TRH2 receptor
Class: G protein-coupled receptor
Family: Thyrotropin-releasing hormone receptors
Genes: mouse Trhr2; rat Mlnr

Ligands:
1. Approved drug: TRH [TRH|Trh|Trh] (agonist, full agonist; pKi 7.4; rat; PMID 8592728)
2. MeTRH (agonist, partial agonist; pKi 8.9; mouse; PMID 23303050)
3. [3H]MeTRH (agonist, partial agonist; pKd 8.5; rat; PMID 6264336)
4. taltirelin (agonist, full agonist; pKi 6.9; mouse; PMID 23303050)